Possible Homo sapiens genes, matched automatically to the figure's text: MTOR, TSC2, GRB2, RAC1, BCR, MYC, CD37, RBL2, PTEN, BAD, PI3, MEI1, RXRA

Caption: KEGG pathway for PI3K-Akt signaling pathway. The differentially expressed proteins were labeled as red.
Paper: Analysis of Differentially Expressed Proteins in Mycobacterium avium-Infected Macrophages Comparing with Mycobacterium tuberculosis-Infected Macrophages. Dongjun Yang, et al. Biomed Res Int. 2017;2017:5103803. PMC5442340, Figure 5
Pathway figure: KEGG pathway for PI3K-Akt signaling pathway
